Pathway figure: Suppressive behaviors of DIM on E2- or CYP-induced EMT and metastasis of Ishikawa cells
Paper: 3,3′-Diindolylmethane Suppressed Cyprodinil-Induced Epithelial-Mesenchymal Transition and Metastatic-Related Behaviors of Human Endometrial Ishikawa Cells via an Estrogen Receptor-Dependent Pathway. Bo-Gyoung Kim, et al. Int J Mol Sci. 2018 Jan;19(1):189. PMC5796138, F7
Candidate Homo sapiens genes, from OCR of the figure and alias matching: PPIG, CYP17A1, CYP19A1, CYP20A1, CYP21A2, CYP24A1, CYP39A1, TBXAS1, CYP46A1, CYP51A1, CYP1A1, CYP1A2, CYP1B1, CYP11A1, CYP11B1, CYP11B2, CYP2A13, CYP2A6, CYP2A7, CYP2B6, CYP2C18, CYP2C19, CYP2C8, CYP2C9, CYP2D6, CYP2D7, CYP2E1, CYP2F1, CYP2J2, CYP2R1, CYP2S1, CYP2U1, CYP2W1, CYP26A1, CYP26B1, CYP26C1, CYP27A1, CYP27B1, CYP27C1, CYP3A4, CYP3A43, CYP3A5, CYP3A7, CYP4A11, CYP4A22, CYP4B1, CYP4F11, CYP4F12, CYP4F2, CYP4F22, CYP4F3, CYP4F8, CYP4V2, CYP4X1, CYP4Z1, CYP7A1, CYP7B1, CYP8B1, PTGIS, CDH2, CTSA, CTSB, CTSC, CTSD, CTSE, CTSF, CTSG, CTSH, CTSK, CTSL, CTSO, CTSS, CTSV, CTSW, CTSZ, MMP9, CDH1, FZR1, SNAI1, ITK, SLC22A3

Caption: Suppressive behaviors of DIM on E2- or CYP-induced EMT and metastasis of Ishikawa cells. CYP was presented by acting as xenoestrogens via acceleration of the proliferation of estrogen-responsive Ishikawa endometrial cancer cells. CYP also enhanced EMT, migration, and invasion of Ishikawa cells by regulating EMT-related genes, such as E-cadherin, N-cadherin, and Snail, as well as metastasis-related genes, including Cathepsin D and MMP-9 in an ER-dependent manner, as did E2. Conversely, DIM was found to significantly suppress E2 and CYP-induced proliferation, EMT, migration, and invasion of Ishikawa cancer cells, implying that while CYP has the capacity to enhance the metastatic potential of estrogen-responsive endometrial cancer, DIM has an anti-estrogenic chemopreventive effect that withdraws the cancer-enhancing effect of E2 and CYP (⊥; decrease or inhibit, arrows; increase or promote).
